Thiamine diphosphate biosynthesis in Gloeobacter violaceus (strain ATCC 29082 / PCC 7421)

Class: Cofactor biosynthesis

Member: Phosphomethylpyrimidine synthase, gene thiC (glr1118), UniProt Q7NLK5, EC 4.1.99.17
  5-amino-1-(5-phospho-beta-D-ribosyl)imidazole + S-adenosyl-L-methionine = 4-amino-2-methyl-5-(phosphooxymethyl)pyrimidine + CO + 5'-deoxyadenosine + formate + L-methionine + 3 H(+) [RHEA:24840]
  Cofactors: [4Fe-4S] cluster
  Function: Catalyzes the synthesis of the hydroxymethylpyrimidine phosphate (HMP-P) moiety of thiamine from aminoimidazole ribotide (AIR) in a radical S-adenosyl-L-methionine (SAM)-dependent reaction.
  Evidence for the pathway: by sequence model
Member: Thiazole synthase, gene thiG (gll1807), UniProt Q7NJM5, EC 2.8.1.10
  [ThiS sulfur-carrier protein]-C-terminal-Gly-aminoethanethioate + 2-iminoacetate + 1-deoxy-D-xylulose 5-phosphate = [ThiS sulfur-carrier protein]-C-terminal Gly-Gly + 2-[(2R,5Z)-2-carboxy-4-methylthiazol-5(2H)-ylidene]ethyl phosphate + 2 H2O + H(+) [RHEA:26297]
  Location: Cytoplasm
  Evidence for the pathway: by sequence model

Sub-pathway: thiamine phosphate from 4-amino-2-methyl-5-diphosphomethylpyrimidine and 4-methyl-5-(2-phosphoethyl)-thiazole
Step 1 of 1: Thiamine-phosphate synthase, gene thiE (gll0403), UniProt Q7NNK8, EC 2.5.1.3
  2-[(2R,5Z)-2-carboxy-4-methylthiazol-5(2H)-ylidene]ethyl phosphate + 4-amino-2-methyl-5-(diphosphooxymethyl)pyrimidine + 2 H(+) = thiamine phosphate + CO2 + diphosphate [RHEA:47844]
  2-(2-carboxy-4-methylthiazol-5-yl)ethyl phosphate + 4-amino-2-methyl-5-(diphosphooxymethyl)pyrimidine + 2 H(+) = thiamine phosphate + CO2 + diphosphate [RHEA:47848]
  4-methyl-5-(2-phosphooxyethyl)-thiazole + 4-amino-2-methyl-5-(diphosphooxymethyl)pyrimidine + H(+) = thiamine phosphate + diphosphate [RHEA:22328]
  Cofactors: Mg(2+)
  Function: Condenses 4-methyl-5-(beta-hydroxyethyl)thiazole monophosphate (THZ-P) and 2-methyl-4-amino-5-hydroxymethyl pyrimidine pyrophosphate (HMP-PP) to form thiamine monophosphate (TMP).
  Evidence for the pathway: by sequence model
